26-amino-furostanol (cpd32597) in ModelSEED biochemistry

formula C27H46NO3, charge 1, mass 431.657; SMILES CC(C[NH3+])CCC1(O)O[C@H]2CC3[C@@H]4CC=C5C[C@@H](O)CC[C@]5(C)[C@H]4CC[C@]3(C)C2[C@@H]1C; InChIKey BKTKGBYTCNWOED-VVDGRPBXSA-O

MetaCyc CPD-18644

Formed in:
- H+ + Aminated-Amine-Donors + furostanol-26-aldehyde <=> Deaminated-Amine-Donors + 26-amino-furostanol (rxn58950)
Consumed in:
- 26-amino-furostanol => H2O + Solasodine (rxn58902)
- 26-amino-furostanol => H2O + dehydrotomatidine (rxn60676)